Osteopontin-mediated events
Signed pathway graph from NCI-PID. Organism: Homo sapiens.
Genes (15): CD44, GSN, ILK, MAP3K1, MAPK8, MMP2, MMP9, NFKBIA, PAK1, PIP5K1A, RAC1, ROCK2, SPP1, SYK, VAV3

1-phosphatidyl-1D-myo-inositol 4-phosphate activates or gives rise to (+) ADP; PI-4-5-P2
ATP activates or gives rise to (+) ADP; PI-4-5-P2
NFKBIA is released or formed from NF kappa B1 p50/RelA/I kappa B alpha
ERK1-2 activates or gives rise to (+) ERK1-2-active
RAC1/GDP activates or gives rise to (+) PAK1
Rho family GTPase activates or gives rise to (+) Rho Family GTPase-active
alphaV/beta3 Integrin/Osteopontin is a complex of SPP1, alphaV/beta3 Integrin
alphaV/beta3 Integrin/Osteopontin activates or gives rise to (+) Rho Family GTPase-active; MEKK1; SYK; NIK
alphaV/beta3 Integrin/Osteopontin activates transcription of (+) ILK
NIK activates or gives rise to (+) ERK1-2-active; IKK alpha homodimer
IKK alpha homodimer activates or gives rise to (+) IKK alpha homodimer
ERK1-2-active activates transcription of (+) uPA
NF kappa B1 p50/RelA is a complex of ERK1-2-active, IKK alpha homodimer, NF kappa B1 p50/RelA/I kappa B alpha
NF kappa B1 p50/RelA activates or gives rise to (+) MMP9 107-707
SYK activates or gives rise to (+) PYK2/p130Cas; VAV3
VAV3 activates or gives rise to (+) PAK1
ILK activates or gives rise to (+) AP1
MEKK1 activates or gives rise to (+) MAPK8
MAPK8 activates or gives rise to (+) AP1
AP1 activates transcription of (+) MMP2; uPA
uPA activates or gives rise to (+) MMP9 107-707
uPA promotes (+) endothelial cell migration (process)
MMP9 107-707 promotes (+) endothelial cell migration (process)
MMP2 promotes (+) endothelial cell migration (process)
Rho Family GTPase-active activates or gives rise to (+) PIP5K1A; PI3K
CD44/Rho Family GTPase/ROCK2 is a complex of ROCK2, Rho Family GTPase-active, CD44
CD44/Rho Family GTPase/ROCK2 promotes (+) bone resorption (process)
PI3K activates or gives rise to (+) PI-3-4-5-P3
PIP5K1A activates or gives rise to (+) PI-4-5-P2
PI-4-5-P2 activates or gives rise to (+) PI-3-4-5-P3
Gelsolin/PI-4-5-P2 is a complex of PI-4-5-P2, Gelsolin/Actin
Actin is released or formed from PI-4-5-P2, Gelsolin/Actin
Gelsolin/PI-3-4-5-P3 is a complex of PI-3-4-5-P3, GSN
Gelsolin/PI-3-4-5-P3 promotes (+) ruffle organization (process)
Gelsolin/PI-3-4-5-P3/PI3K is a complex of PI3K, Gelsolin/PI-3-4-5-P3
Gelsolin/PI-3-4-5-P3/PI3K promotes (+) ruffle organization (process)
alphav/beta3 Integrin/Osteopontin/Src activates or gives rise to (+) PYK2/p130Cas
PYK2/p130Cas activates or gives rise to (+) PYK2/p130Cas
PYK2/p130Cas promotes (+) bone resorption (process)